Nkx1-1 (MGI:MGI:109346)
GO-CAM causal activity model. Organism: Mus musculus.

Annotated activities:
- Nkx1-1 acts causally upstream of or within regulation of glucose metabolic process [mutant phenotype: PMID 21126319]
- Nkx1-1 acts causally upstream of or within lipid metabolic process [mutant phenotype: PMID 21126319]
- Nkx1-1 acts causally upstream of or within nervous system process [mutant phenotype: PMID 17879320]
- Nkx1-1 acts causally upstream of or within regulation of generation of precursor metabolites and energy [mutant phenotype: PMID 17879320]